A drug

## Properties
  Formula: C22H23Cl2N3OS. HCl
  Exact mass: 483.0706
  Mol weight: 484.87

## Efficacy
  Antidepressant, Serotonin receptor antagonist

## Targets
  HTR1B
  HTR1D

## Pathways of the targets
  Neuroactive ligand-receptor interaction (hsa04080)
  Serotonergic synapse (hsa04726)

## Interactions
  Drug interaction

## Class
  Analgesic
  DG01518  5-HT1B/1D-receptor agonist

Name of this drug: Elzasonan hydrochloride (USAN)
KEGG drug D03983

## Classification
  Drug groups > Analgesic > DG01518  5-HT1B/1D-receptor agonist > DG01314  Elzasonan
  Target-based classification of drugs > G Protein-coupled receptors > Rhodopsin family > Serotonin > HTR1B
  Target-based classification of drugs > G Protein-coupled receptors > Rhodopsin family > Serotonin > HTR1D

## Comment
  Chemical structure group: DG01314

## Cross-references
  CAS: 220322-05-4
  PubChem: 47205966
  LigandBox: D03983
